MNXR119751: reaction in the MetaNetX namespace

Reaction: D-glucose + safranal = heat + picrocrocin
Not balanced or not checked.
EC numbers: 4.2.99; 4.2.99.-

The same reaction in each source database:
- MetaCyc RXN-15978: picrocrocin + heat => safranal + D-glucopyranose
- ModelSEED rxn41639: Picrocrocin + deltaH = D-Glucose + Safranal
